Curated chemical-gene interactions, Comparative Toxicogenomics Database (part 1 of 2)
Organism: Mus musculus

The compound results in increased expression of mRNA:
- Acaa2, Cops5, Dnajc8, Exoc6, Fbp2, Hbb-bs, Hsd17b10, Idh3g, Ifitm3, Ing5, Npm1, Nucb2, Pole2, Ppp1r7, Rars1, Rpl19-ps11, Spdyaos, Tspan1, Uqcrc2, Vps25, Zc3h11a, Zfand1, Noazfp, Zfp960 (PMID 37810885)
- Abcc3, Acot1, Cyp4a12b, Cyp4a14 (PMID 26519955)
- Cyp4a10 (PMID 24496636)
- Tgfb1 (PMID 29128616)

The compound results in decreased expression of mRNA:
- App, Arhgef10l, Ccnd2, Ccni, Herpud2, Hspa1b, Mid1, Mtpn, Mzt1, Nrip1, Phlda1, Plekha3, Ptp4a1, Rab5a, Rnf128, Shroom3, Sox4, Tjp1, Tmed7, Tmem80, Ube2g2, Wasf2, Zswim6 (PMID 37810885)

The compound results in decreased expression of protein:
- Alb, Bcl2l11, Casp6, Casp7, Casp8 (PMID 29128616)

The compound results in increased activity of protein:
- Ppara (PMID 24496636)

The compound results in increased expression of protein:
- Vim (PMID 29128616)

Interactions in context:
- [bisphenol A co-treated with Diethylhexyl Phthalate co-treated with Dibutyl Phthalate co-treated with butylbenzyl phthalate co-treated with diethyl phthalate co-treated with the compound co-treated with diisodecyl phthalate co-treated with diisononyl phthalate] results in increased expression of ABCG5 mRNA (PMID 35739755)
- [bisphenol A co-treated with Diethylhexyl Phthalate co-treated with Dibutyl Phthalate co-treated with butylbenzyl phthalate co-treated with diethyl phthalate co-treated with the compound co-treated with diisodecyl phthalate co-treated with diisononyl phthalate] results in increased expression of ACACA mRNA (PMID 35739755)
- [bisphenol A co-treated with Diethylhexyl Phthalate co-treated with Dibutyl Phthalate co-treated with butylbenzyl phthalate co-treated with diethyl phthalate co-treated with the compound co-treated with diisodecyl phthalate co-treated with diisononyl phthalate] results in increased expression of ACLY mRNA (PMID 35739755)
- [bisphenol A co-treated with Diethylhexyl Phthalate co-treated with Dibutyl Phthalate co-treated with butylbenzyl phthalate co-treated with diethyl phthalate co-treated with the compound co-treated with diisodecyl phthalate co-treated with diisononyl phthalate] results in decreased expression of ACOX1 mRNA (PMID 35739755)
- [bisphenol A co-treated with Diethylhexyl Phthalate co-treated with Dibutyl Phthalate co-treated with butylbenzyl phthalate co-treated with diethyl phthalate co-treated with the compound co-treated with diisodecyl phthalate co-treated with diisononyl phthalate] results in increased expression of ACTA2 mRNA (PMID 35739755)
- [bisphenol A co-treated with Diethylhexyl Phthalate co-treated with Dibutyl Phthalate co-treated with butylbenzyl phthalate co-treated with diethyl phthalate co-treated with the compound co-treated with diisodecyl phthalate co-treated with diisononyl phthalate] results in increased expression of ACTA2 protein (PMID 35739755)
- [bisphenol A co-treated with Diethylhexyl Phthalate co-treated with Dibutyl Phthalate co-treated with butylbenzyl phthalate co-treated with diethyl phthalate co-treated with the compound co-treated with diisodecyl phthalate co-treated with diisononyl phthalate] results in increased phosphorylation of AKT1 protein (PMID 35739755)
- [bisphenol A co-treated with Diethylhexyl Phthalate co-treated with Dibutyl Phthalate co-treated with butylbenzyl phthalate co-treated with diethyl phthalate co-treated with the compound co-treated with diisodecyl phthalate co-treated with diisononyl phthalate] results in increased phosphorylation of AKT2 protein (PMID 35739755)
- [bisphenol A co-treated with Diethylhexyl Phthalate co-treated with Dibutyl Phthalate co-treated with butylbenzyl phthalate co-treated with diethyl phthalate co-treated with the compound co-treated with diisodecyl phthalate co-treated with diisononyl phthalate] results in increased phosphorylation of AKT3 protein (PMID 35739755)
- [bisphenol A co-treated with Diethylhexyl Phthalate co-treated with Dibutyl Phthalate co-treated with butylbenzyl phthalate co-treated with diethyl phthalate co-treated with the compound co-treated with diisodecyl phthalate co-treated with diisononyl phthalate] results in increased expression of ALPL protein (PMID 35739755)
- [bisphenol A co-treated with Diethylhexyl Phthalate co-treated with diethyl phthalate co-treated with diisononyl phthalate co-treated with the compound co-treated with Dibutyl Phthalate co-treated with butylbenzyl phthalate co-treated with diisodecyl phthalate] results in increased expression of APAF1 mRNA (PMID 37364641)
- [bisphenol A co-treated with Diethylhexyl Phthalate co-treated with diethyl phthalate co-treated with diisononyl phthalate co-treated with the compound co-treated with Dibutyl Phthalate co-treated with butylbenzyl phthalate co-treated with diisodecyl phthalate] results in increased expression of ATF4 mRNA (PMID 37364641)
- [bisphenol A co-treated with Diethylhexyl Phthalate co-treated with diethyl phthalate co-treated with diisononyl phthalate co-treated with the compound co-treated with Dibutyl Phthalate co-treated with butylbenzyl phthalate co-treated with diisodecyl phthalate] results in increased expression of BAK1 mRNA (PMID 37364641)
- [bisphenol A co-treated with Diethylhexyl Phthalate co-treated with Dibutyl Phthalate co-treated with butylbenzyl phthalate co-treated with diethyl phthalate co-treated with the compound co-treated with diisodecyl phthalate co-treated with diisononyl phthalate] results in increased expression of BAX protein (PMID 35739755)
- [bisphenol A co-treated with Diethylhexyl Phthalate co-treated with diethyl phthalate co-treated with diisononyl phthalate co-treated with the compound co-treated with Dibutyl Phthalate co-treated with butylbenzyl phthalate co-treated with diisodecyl phthalate] results in increased expression of BAX protein (PMID 37364641)
- [bisphenol A co-treated with Diethylhexyl Phthalate co-treated with Dibutyl Phthalate co-treated with butylbenzyl phthalate co-treated with diethyl phthalate co-treated with the compound co-treated with diisodecyl phthalate co-treated with diisononyl phthalate] results in decreased expression of BCL2 protein (PMID 35739755)
- [bisphenol A co-treated with Diethylhexyl Phthalate co-treated with diethyl phthalate co-treated with diisononyl phthalate co-treated with the compound co-treated with Dibutyl Phthalate co-treated with butylbenzyl phthalate co-treated with diisodecyl phthalate] results in decreased expression of BCL2 protein (PMID 37364641)
- [bisphenol A co-treated with Diethylhexyl Phthalate co-treated with Dibutyl Phthalate co-treated with butylbenzyl phthalate co-treated with diethyl phthalate co-treated with the compound co-treated with diisodecyl phthalate co-treated with diisononyl phthalate] results in increased expression of CASP3 protein (PMID 35739755)
- [bisphenol A co-treated with Diethylhexyl Phthalate co-treated with Dibutyl Phthalate co-treated with butylbenzyl phthalate co-treated with diethyl phthalate co-treated with the compound co-treated with diisodecyl phthalate co-treated with diisononyl phthalate] results in increased expression of CASP8 protein (PMID 35739755)
- [bisphenol A co-treated with Diethylhexyl Phthalate co-treated with diethyl phthalate co-treated with diisononyl phthalate co-treated with the compound co-treated with Dibutyl Phthalate co-treated with butylbenzyl phthalate co-treated with diisodecyl phthalate] results in increased expression of CASP8 protein (PMID 37364641)
- [bisphenol A co-treated with Diethylhexyl Phthalate co-treated with Dibutyl Phthalate co-treated with butylbenzyl phthalate co-treated with diethyl phthalate co-treated with the compound co-treated with diisodecyl phthalate co-treated with diisononyl phthalate] results in increased expression of CASP9 protein (PMID 35739755)
- [bisphenol A co-treated with Diethylhexyl Phthalate co-treated with diethyl phthalate co-treated with diisononyl phthalate co-treated with the compound co-treated with Dibutyl Phthalate co-treated with butylbenzyl phthalate co-treated with diisodecyl phthalate] results in decreased expression of CAT mRNA (PMID 37364641)
- [bisphenol A co-treated with Diethylhexyl Phthalate co-treated with diethyl phthalate co-treated with diisononyl phthalate co-treated with the compound co-treated with Dibutyl Phthalate co-treated with butylbenzyl phthalate co-treated with diisodecyl phthalate] results in decreased expression of CDH1 protein (PMID 37364641)
- [bisphenol A co-treated with Diethylhexyl Phthalate co-treated with Dibutyl Phthalate co-treated with butylbenzyl phthalate co-treated with diethyl phthalate co-treated with the compound co-treated with diisodecyl phthalate co-treated with diisononyl phthalate] results in decreased expression of CPT1A mRNA (PMID 35739755)
- [bisphenol A co-treated with Diethylhexyl Phthalate co-treated with Dibutyl Phthalate co-treated with butylbenzyl phthalate co-treated with diethyl phthalate co-treated with the compound co-treated with diisodecyl phthalate co-treated with diisononyl phthalate] results in decreased expression of CPT1B mRNA (PMID 35739755)
- [bisphenol A co-treated with Diethylhexyl Phthalate co-treated with Dibutyl Phthalate co-treated with butylbenzyl phthalate co-treated with diethyl phthalate co-treated with the compound co-treated with diisodecyl phthalate co-treated with diisononyl phthalate] results in decreased expression of CPT2 mRNA (PMID 35739755)
- [bisphenol A co-treated with Diethylhexyl Phthalate co-treated with Dibutyl Phthalate co-treated with butylbenzyl phthalate co-treated with diethyl phthalate co-treated with the compound co-treated with diisodecyl phthalate co-treated with diisononyl phthalate] results in increased expression of CXCL1 mRNA (PMID 35739755)
- [bisphenol A co-treated with Diethylhexyl Phthalate co-treated with Dibutyl Phthalate co-treated with butylbenzyl phthalate co-treated with diethyl phthalate co-treated with the compound co-treated with diisodecyl phthalate co-treated with diisononyl phthalate] results in increased expression of CYBA mRNA (PMID 35739755)
- [bisphenol A co-treated with Diethylhexyl Phthalate co-treated with Dibutyl Phthalate co-treated with butylbenzyl phthalate co-treated with diethyl phthalate co-treated with the compound co-treated with diisodecyl phthalate co-treated with diisononyl phthalate] results in increased expression of CYBB mRNA (PMID 35739755)
- [bisphenol A co-treated with Diethylhexyl Phthalate co-treated with Dibutyl Phthalate co-treated with butylbenzyl phthalate co-treated with diethyl phthalate co-treated with the compound co-treated with diisodecyl phthalate co-treated with diisononyl phthalate] results in increased expression of CYCS protein (PMID 35739755)
- [bisphenol A co-treated with Diethylhexyl Phthalate co-treated with diethyl phthalate co-treated with diisononyl phthalate co-treated with the compound co-treated with Dibutyl Phthalate co-treated with butylbenzyl phthalate co-treated with diisodecyl phthalate] results in increased expression of DDIT3 mRNA (PMID 37364641)
- [bisphenol A co-treated with Diethylhexyl Phthalate co-treated with diethyl phthalate co-treated with diisononyl phthalate co-treated with the compound co-treated with Dibutyl Phthalate co-treated with butylbenzyl phthalate co-treated with diisodecyl phthalate] results in increased expression of ERN1 mRNA (PMID 37364641)
- [bisphenol A co-treated with Diethylhexyl Phthalate co-treated with diethyl phthalate co-treated with diisononyl phthalate co-treated with the compound co-treated with Dibutyl Phthalate co-treated with butylbenzyl phthalate co-treated with diisodecyl phthalate] results in increased expression of ERN1 protein (PMID 37364641)
- [bisphenol A co-treated with Diethylhexyl Phthalate co-treated with Dibutyl Phthalate co-treated with butylbenzyl phthalate co-treated with diethyl phthalate co-treated with the compound co-treated with diisodecyl phthalate co-treated with diisononyl phthalate] results in increased expression of ESR1 protein (PMID 35739755)
- [bisphenol A co-treated with Diethylhexyl Phthalate co-treated with diethyl phthalate co-treated with diisononyl phthalate co-treated with the compound co-treated with Dibutyl Phthalate co-treated with butylbenzyl phthalate co-treated with diisodecyl phthalate] results in increased expression of ESR1 protein (PMID 37364641)
- [bisphenol A co-treated with Diethylhexyl Phthalate co-treated with Dibutyl Phthalate co-treated with butylbenzyl phthalate co-treated with diethyl phthalate co-treated with the compound co-treated with diisodecyl phthalate co-treated with diisononyl phthalate] results in increased expression of ESR2 protein (PMID 35739755)
- [bisphenol A co-treated with Diethylhexyl Phthalate co-treated with diethyl phthalate co-treated with diisononyl phthalate co-treated with the compound co-treated with Dibutyl Phthalate co-treated with butylbenzyl phthalate co-treated with diisodecyl phthalate] results in increased expression of ESR2 protein (PMID 37364641)
- [bisphenol A co-treated with Diethylhexyl Phthalate co-treated with Dibutyl Phthalate co-treated with butylbenzyl phthalate co-treated with diethyl phthalate co-treated with the compound co-treated with diisodecyl phthalate co-treated with diisononyl phthalate] results in increased expression of FASN mRNA (PMID 35739755)
- [bisphenol A co-treated with Diethylhexyl Phthalate co-treated with diethyl phthalate co-treated with diisononyl phthalate co-treated with the compound co-treated with Dibutyl Phthalate co-treated with butylbenzyl phthalate co-treated with diisodecyl phthalate] results in decreased expression of GATA4 mRNA (PMID 37364641)
- [bisphenol A co-treated with Diethylhexyl Phthalate co-treated with diethyl phthalate co-treated with diisononyl phthalate co-treated with the compound co-treated with Dibutyl Phthalate co-treated with butylbenzyl phthalate co-treated with diisodecyl phthalate] results in decreased expression of GCLC mRNA (PMID 37364641)
- [bisphenol A co-treated with Diethylhexyl Phthalate co-treated with Dibutyl Phthalate co-treated with butylbenzyl phthalate co-treated with diethyl phthalate co-treated with the compound co-treated with diisodecyl phthalate co-treated with diisononyl phthalate] results in increased expression of GGT1 protein (PMID 35739755)
- [bisphenol A co-treated with Diethylhexyl Phthalate co-treated with Dibutyl Phthalate co-treated with butylbenzyl phthalate co-treated with diethyl phthalate co-treated with the compound co-treated with diisodecyl phthalate co-treated with diisononyl phthalate] results in increased expression of GK mRNA (PMID 35739755)
- [bisphenol A co-treated with Diethylhexyl Phthalate co-treated with diethyl phthalate co-treated with diisononyl phthalate co-treated with the compound co-treated with Dibutyl Phthalate co-treated with butylbenzyl phthalate co-treated with diisodecyl phthalate] results in decreased expression of GLS2 mRNA (PMID 37364641)
- [bisphenol A co-treated with Diethylhexyl Phthalate co-treated with Dibutyl Phthalate co-treated with butylbenzyl phthalate co-treated with diethyl phthalate co-treated with the compound co-treated with diisodecyl phthalate co-treated with diisononyl phthalate] results in increased expression of GOT1 protein (PMID 35739755)
- [bisphenol A co-treated with Diethylhexyl Phthalate co-treated with Dibutyl Phthalate co-treated with butylbenzyl phthalate co-treated with diethyl phthalate co-treated with the compound co-treated with diisodecyl phthalate co-treated with diisononyl phthalate] results in increased expression of GPER1 protein (PMID 35739755)
- [bisphenol A co-treated with Diethylhexyl Phthalate co-treated with diethyl phthalate co-treated with diisononyl phthalate co-treated with the compound co-treated with Dibutyl Phthalate co-treated with butylbenzyl phthalate co-treated with diisodecyl phthalate] results in increased expression of GPER1 mRNA (PMID 37364641)
- [bisphenol A co-treated with Diethylhexyl Phthalate co-treated with diethyl phthalate co-treated with diisononyl phthalate co-treated with the compound co-treated with Dibutyl Phthalate co-treated with butylbenzyl phthalate co-treated with diisodecyl phthalate] results in decreased expression of GPI1 mRNA (PMID 37364641)
- [bisphenol A co-treated with Diethylhexyl Phthalate co-treated with Dibutyl Phthalate co-treated with butylbenzyl phthalate co-treated with diethyl phthalate co-treated with the compound co-treated with diisodecyl phthalate co-treated with diisononyl phthalate] results in increased expression of GPT protein (PMID 35739755)
- [bisphenol A co-treated with Diethylhexyl Phthalate co-treated with diethyl phthalate co-treated with diisononyl phthalate co-treated with the compound co-treated with Dibutyl Phthalate co-treated with butylbenzyl phthalate co-treated with diisodecyl phthalate] results in decreased expression of HK1 mRNA (PMID 37364641)
- [bisphenol A co-treated with Diethylhexyl Phthalate co-treated with Dibutyl Phthalate co-treated with butylbenzyl phthalate co-treated with diethyl phthalate co-treated with the compound co-treated with diisodecyl phthalate co-treated with diisononyl phthalate] results in increased expression of HMGCR mRNA (PMID 35739755)
- [bisphenol A co-treated with Diethylhexyl Phthalate co-treated with diethyl phthalate co-treated with diisononyl phthalate co-treated with the compound co-treated with Dibutyl Phthalate co-treated with butylbenzyl phthalate co-treated with diisodecyl phthalate] results in decreased expression of HMOX1 mRNA (PMID 37364641)
- [bisphenol A co-treated with Diethylhexyl Phthalate co-treated with diethyl phthalate co-treated with diisononyl phthalate co-treated with the compound co-treated with Dibutyl Phthalate co-treated with butylbenzyl phthalate co-treated with diisodecyl phthalate] results in increased expression of HSP90B1 mRNA (PMID 37364641)
- [bisphenol A co-treated with Diethylhexyl Phthalate co-treated with diethyl phthalate co-treated with diisononyl phthalate co-treated with the compound co-treated with Dibutyl Phthalate co-treated with butylbenzyl phthalate co-treated with diisodecyl phthalate] results in increased expression of HSPA5 mRNA (PMID 37364641)
- [bisphenol A co-treated with Diethylhexyl Phthalate co-treated with diethyl phthalate co-treated with diisononyl phthalate co-treated with the compound co-treated with Dibutyl Phthalate co-treated with butylbenzyl phthalate co-treated with diisodecyl phthalate] results in increased expression of HSPA5 protein (PMID 37364641)

Compound: di-n-octyl phthalate (MeSH C010715)
